Reaction: 1,2-Dihydroxy-8-methylnaphthalene + Oxygen <=> 2-Hydroxy-8-methylchromene-2-carboxylate
KEGG reaction R06911

Equation
1,2-Dihydroxy-8-methylnaphthalene + Oxygen <=> 2-Hydroxy-8-methylchromene-2-carboxylate

Compounds
  Oxygen (C00007, O2)
  1,2-Dihydroxy-8-methylnaphthalene (C14084, C11H10O2)
  2-Hydroxy-8-methylchromene-2-carboxylate (C14085, C11H10O4)

Substrate-product pairs
  1,2-Dihydroxy-8-methylnaphthalene / 2-Hydroxy-8-methylchromene-2-carboxylate (RC01443)

Pathways
  Naphthalene degradation (map00626)
  Microbial metabolism in diverse environments (map01120)
  Degradation of aromatic compounds (map01220)

Enzymes
  (EC 1.13.-.-)

Comment
  1,2-dihydroxy-8-methylnaphthalene dioxygenase
